Organism: Homo sapiens

Complexes listed under this subunit:
1. [this subunit] x2 [PDB; PDB:5o2b, PDB:8edh, PDB:9d7q, PDB:5o21, PDB:5o23, PDB:5o1v, PDB:5o26]

Subunit: WNK3